# Probable transcriptional regulatory protein YeeN (yeeN, b1983, UniProt P0A8A2)

Organism: Escherichia coli K-12 MG1655
General function: transcription, DNA-templated

## Gene Ontology
Function: cytoplasm; DNA binding; regulation of transcription, DNA-templated; transcription, DNA-templated